Cation-coupled Chloride cotransporters

Organism: Homo sapiens
Source: Reactome R-HSA-426117; GO: chloride transmembrane transport (GO:1902476)

Parent pathway: SLC-mediated transport of inorganic anions

The cation-chloride cotransporter family (SLC12 gene family) are membrane proteins that cotranslocate chloride (Cl-) with either Na+, K+, or both cations electroneutrally. The general topology of these proteins feature 12 transmembrane domains flanked by hydrophilic NH2 and COOH-terminal domains. They are secondary transporters and movement of these cations is determined by gradients established by primary transporters such as Na+-K+-ATPase. Cotransporters that use Na+ as the driving force move Cl- into the cell because Na+ concentration is higher in the extracellular region. Conversely, cotransporters that use K+ as the driving force move Cl- out of the cell because K+ concentration is higher inside the cell.
The SLC12 gene family contains nine members, of which seven are clearly characterized genes and two are orphans. They encode cotransporter proteins which are 1) involved in Cl- homeostasis, 2) regulate cell volume, 3) involved in transepithelial ion movement (salt reabsorption in the kidney) and 4) involved in response to neurotransmitters such as GABA.
Three different cotransporter subtypes are expressed by the seven characterized genes; one thiazide-sensitive Na+/Cl- cotransporter, two loop diuretic-sensitive Na+, K+/2Cl- cotransporters and four K+/Cl- cotransporters (Gamba G, 2005; Hebert SC et al, 2004).
PMID: 15788703, 12739168

Steps (the source gives no order):

Step 1: SLC12A3 binds SLC12A3 inhibitors
The SLC12A3 gene encodes the thiazide-sensitive sodium-chloride cotransporter. In the distal convoluted tubules of the kidney, SLC12A3 is the major mediator of sodium and chloride reabsorption in the apical membrane of the mammalian distal convoluted tubule and contributes to general electrolyte homeostasis in the body.
Distal convoluted tubule diuretics are primarily used to treat hypertension (Wright et al. 2018). They inhibit SLC12A3 causing the body to release NaCl and water into the lumen, thereby increasing the amount of urine produced each day. This reduces water load in the body, contributing to the lowering of blood pressure and swelling (Winer et al. 1961, review Duarte & Cooper-DeHoff 2011). Thiazide diuretics (eg. chlorothiazide, cyclothiazide, diazoxide) and thiazide-like diuretics (eg. chlorthalidone, metolazone) bind to and inhibit SLC12A3. The proposed target for the candidate drugs listed here is also thought to be SLC12A3. Hydrochlorothiazide is the prototypical thiazide diuretic drug.
Equation: SLC12A3 [plasma membrane] + SLC12A3 inhibitors [extracellular region] → SLC12A3:SLC12A3 inhibitors [plasma membrane]
Where:
  SLC12A3 inhibitors = any of chlorothiazide, hydrochlorothiazide, metolazone, bendroflumethiazide, benzthiazide, polythiazide, trichlormethiazide, quinethazone
  chlorothiazide = chlorothiazide [Guide to Pharmacology:4835]
  hydrochlorothiazide = hydrochlorothiazide [Guide to Pharmacology:4836]
  metolazone = metolazone [Guide to Pharmacology:4838]
  bendroflumethiazide = bendroflumethiazide [Guide to Pharmacology:7122]
  benzthiazide = benzthiazide [Guide to Pharmacology:7125]
  polythiazide = polythiazide [Guide to Pharmacology:7274]
  trichlormethiazide = trichlormethiazide [Guide to Pharmacology:7314]
  quinethazone = quinethazone [Guide to Pharmacology:7289]
  SLC12A3:SLC12A3 inhibitors = complex of SLC12A3, SLC12A3 inhibitors
PMID: 20528637, 13785791, 29667175

Step 2: K+/Cl- cotransport
K+/Cl- cotransport is implicated not only in regulatory volume decrease, but also in transepithelial salt absorption, renal K+ secretion, myocardial K+ loss during ischemia and regulation of neuronal Cl- concentration. Four genes (SLC12A4-7) encode the K+/Cl- cotransporters KCC1-4 respectively. Cotransport of K+ and Cl- is electroneutral with a 1:1 stoichiometry. These cotransporters function as homomultimers or heteromultimers with other K+/Cl- cotransporters.
SLC12A4 encodes KCC1 (Gillen CM et al, 1996). KCC1 is ubiquitously expressed, suggesting a housekeeping role in the regulation of cell volume. SLC12A5 encodes KCC2 (Song L et al, 2002). KCC2's expression is restricted to neurons in the CNS and retina. It is thought KCC2 is important for Cl- homeostasis in neurons. SLC12A6 encodes KCC3 (Race JE et al, 1999; Mount DB et al, 1999). KCC3 is highly expressed in heart, brain, spinal cord, kidney, muscle, pancreas and placenta. Defects in SLC12A6 are a cause of agenesis of the corpus callosum with peripheral neuropathy (ACCPN) (Howard HC et al, 2002). SLC12A7 encodes KCC4 (Mount DB et al, 1999) which is widely expressed, especially in the kidney. It is thought to play a role in transepithelial transport of Cl- by the proximal tubule.
Equation: Cl- [cytosol] + K+ [cytosol] → K+ [extracellular region] + Cl- [extracellular region]
Catalyst: SLC12A4,5,6,7 [plasma membrane], potassium:chloride symporter activity
Where:
  SLC12A4,5,6,7 = any of SLC12A4, SLC12A5, SLC12A6, SLC12A7
PMID: 12106695, 10347194, 12368912, 10600773, 8663127

Step 3: Na+/Cl- cotransport
The SLC12A3 gene encodes for the Thiazide-sensitive sodium-chloride cotransporter (TSC). TSC mediates sodium and chloride removal from the distal convoluted tubule of the kidney (Mastroianni N et al, 1996). Defects in SLC12A3 are the cause of Gitelman syndrome (GS). GS is an autosomal recessive disorder that allows the kidneys to pass sodium, magnesium, chloride, and potassium into the urine, rather than being reabsorbed into the bloodstream (Simon et al. 1996). This cotransporter is the major target for thiazide-type diuretics, used in the treatment of hypertension, extracellular fluid overload and renal stone disease.
Equation: Na+ [extracellular region] + Cl- [extracellular region] → Na+ [cytosol] + Cl- [cytosol]
Catalyst: SLC12A3 [plasma membrane], sodium:chloride symporter activity
PMID: 8812482, 8528245

Step 4: Na+, K+/2Cl- cotransport
Two genes (SLC12A1 and SLC12A2) encode Na+,K+/2Cl- cotransporters (NKCC2 and NKCC1 respectively). SLC12A1 (Simon DB et al, 1996) is kidney-specific whilst SLC12A2 (Payne JA et al, 1995) is ubiquitously expressed. Two Cl- ions are electroneutrally transported into cells with a Na+ ion and a K+ ion.
Equation: Na+ [extracellular region] + K+ [extracellular region] + 2 Cl- [extracellular region] → Na+ [cytosol] + 2 Cl- [cytosol] + K+ [cytosol]
Catalyst: SLC12A1,2 [plasma membrane], sodium:potassium:chloride symporter activity
Where:
  SLC12A1,2 = any of SLC12A1, SLC12A2
PMID: 7629105, 8640224

Members (7): SLC12A1, SLC12A2, SLC12A3, SLC12A4, SLC12A5, SLC12A6, SLC12A7